Organism: Arabidopsis thaliana

Ligands in cell-cell communication lists:
- AT4G24973: listed by PlantPhoneDB; from interactome2.0
- SKU5 (Monocopper oxidase-like protein SKU5): listed by PlantPhoneDB; from STRING
- TPD1 (Protein TAPETUM DETERMINANT 1): listed by PlantPhoneDB; from literature

Receptor: EMS1
Protein name: Leucine-rich repeat receptor protein kinase EMS1